# RD
Organism: Homo sapiens
Source: CSPA celltype, cell type

Members (435):
1. ACHE, ACP2, ACTN4, ADAM10, ADAM12, ADAM17, ADAM9, ADCY3, ADCY9, ADGRA3, ADGRE5, ADGRG6, ADGRL2, AEBP1, AGRN, AGTR2, ALCAM, ALPL, AMIGO1, ANGPTL1, ANGPTL2, ANO6, ANPEP, ANTXR1, APLP2, APMAP, ARSB, ASAH1, ASPH, ATG9A, ATP1B1, ATP1B3, ATP6AP1, ATP6V0A1, ATP6V0A2, ATRAID, ATRN, AXL, B4GALT3, B4GALT5, B4GAT1, BCAM, BDNF, BGN, BIRC6, BMP1, BPNT2, BSG, BTD, BTN2A1
2. C1orf159, C6orf120, CACNA2D1, CADM1, CADM2, CADM4, CALCRL, CALU, CANX, CD276, CD44, CD47, CD55, CD59, CD63, CD82, CDH13, CDH15, CDH2, CDH4, CDON, CEMIP2, CERCAM, CERS6, CFH, CHPF2, CHST6, CHSY3, CLDND1, CLPTM1, CLTC, CLU, CNNM2, CNNM4, CNTNAP1, COL12A1, COL14A1, COL1A1, COL26A1, COL2A1, COL3A1, COL5A1, COL6A1, COL6A2, COL6A3, COLGALT1, COLGALT2, CPD, CPQ, CPVL
3. CREG1, CRTAP, CSPG4, CTSA, CTSC, CTSD, CTSL, DCHS1, DGCR2, DPP7, DPY19L4, ECE1, EDEM3, EDNRA, EEF1A1, EEF1D, EFNA5, EGFR, EMB, EMP1, EMP3, ENO1, EPHA2, EPHB3, EPHB4, ERAP1, ERGIC2, ERLIN1, EXTL2, EXTL3, F3, FAM174B, FAM234A, FAT1, FAT3, FGFR4, FKBP10, FKBP7, FKBP9, FKRP, FLNA, FLRT2, FN1, FNDC5, FSTL1, FUT11, GAA, GALNS, GALNT1, GAPDH
4. GBA1, GFRA1, GGT7, GLA, GLB1, GLCE, GLG1, GNPTAB, GNS, GOLIM4, GOLM1, GOLM2, GPC1, GPI, GPM6B, GPR107, GPR155, GRN, GUSB, GXYLT1, HEG1, HEXA, HEXB, HGSNAT, HNRNPK, HNRNPU, HS2ST1, HSP90AA2P, HSP90B1, HSPA13, HSPA8, HSPD1, HTR2B, HYOU1, ICAM1, IDH2, IGF1R, IGF2R, IGFBP3, IGSF3, IGSF8, IKBIP, IL17RA, IL17RD, INSR, INTS12, ITGA1, ITGA3, ITGA4, ITGA5
5. ITGA7, ITGA9, ITGAV, ITGB1, ITGB5, ITPRIP, JAM2, JAM3, KIAA0319L, KIRREL1, L1CAM, LAMA2, LAMA4, LAMA5, LAMB1, LAMB2, LAMC1, LAMP1, LAMP2, LGALS3BP, LGMN, LIPA, LMAN2, LMAN2L, LMF2, LMNA, LNPEP, LOX, LRP1, LRP10, LRP5, LRPAP1, LRRC4B, M6PR, MAN2A1, MAN2B1, MBTPS2, MEGF8, MFAP4, MIA3, MICA, MINPP1, MME, MOXD1, MPO, MPZL1, MRC2, NAAA, NAGLU, NCAM1
6. NCEH1, NCSTN, NECTIN1, NEMP1, NEU1, NPC1, NPTN, NPTX2, NRCAM, NRP1, NRP2, NT5E, NUP210, OLFML3, OSTM1, P3H1, P3H4, P4HA1, P4HA2, PACC1, PBXIP1, PCDH18, PCDH7, PCDH9, PCDHA6, PCDHGC3, PCYOX1, PFN1, PGAP1, PHB2, PIGS, PIGT, PKM, PLA2G3, PLAUR, PLBD1, PLBD2, PLD3, PLOD1, PLOD2, PLOD3, PLPP1, PLPP2, PLTP, PLXNA1, PLXNA2, PLXNB2, PLXND1, POFUT2, POGLUT3
7. POMT1, PON2, PPM1L, PPT2, PRNP, PROM1, PSAP, PTGFRN, PTK7, PTPRD, PTPRF, PTPRJ, PTPRK, PTPRS, PTTG1IP, PVR, PXDN, QSOX2, RCN1, RCN3, RNF13, ROBO1, RPL17, RPL18, RPL35, RPL9P8, RPN1, RPN2, RPS15A, RYR3, SCAP, SCARB2, SCN7A, SDK2, SEL1L, SEMA3A, SEMA3C, SEMA4C, SEMA7A, SERPINE2, SERPINH1, SERPINI1, SEZ6L2, SGCB, SGCD, SGCE, SIL1, SLC11A2, SLC12A2, SLC12A9
8. SLC15A4, SLC19A1, SLC19A2, SLC1A4, SLC22A4, SLC29A1, SLC2A1, SLC38A1, SLC39A14, SLC39A6, SLC3A2, SLC44A1, SLC44A2, SLC46A1, SLC7A1, SLC9A7, SORCS1, SORL1, SORT1, SPRING1, SRSF3, SSR1, SSR2, ST8SIA4, STEAP4, STIM1, STS, STT3A, STT3B, SUCO, SULF1, SUMF1, SUN1, SUN2, SV2A, SYPL1, TENM3, TFPI, TFRC, THBS1, THBS2, THBS3, THY1, TIMP1, TLL2, TM2D1, TM2D3, TM9SF1, TM9SF3, TMCO3
9. TMED4, TMED7, TMED9, TMEM131, TMEM131L, TMEM181, TMEM231, TMEM245, TMEM259, TMEM30A, TMEM87A, TMEM87B, TMEM9, TMX3, TNC, TOR1AIP2, TOR1B, TOR3A, TPBG, TPP1, TRIL, TSPAN3, TSPAN6, TTC17, TTYH2, TTYH3, TUBB, TXNDC15, UBA1, UGGT1, UNC5B, UQCRC2, VIM, WNT5A, YWHAQ